Caption: Quercetin avoids ferroptosis in bone marrow-derived mesenchymal stem cells (BMSCs) and type 2 diabetes mellitus. (A) In BMSCs, quercetin inhibits phosphatidylinositol 3-kinase (PI3K)/Protein kinase B (AKT)/mammalian target of rapamycin (mTOR) signaling pathway, preventing ferroptosis. Furthermore, quercetin prevents ferroptosis by inhibiting lipid droplets and producing reactive oxygen species (ROS). (B) In the blood of T2DM, quercetin prevents iron (Fe) and ferritin accumulation. In pancreatic β cells, quercetin prevents increased Fe and ferritin, preventing ROS and malondialdehyde (MDA) content increase. Quercetin also prevents mitochondrial damage and the reduction in glutathione peroxidase (↓ GPX), superoxide dismutase (↓ SOD), and glutathione peroxidase 4 (↓ GPX4), avoiding ferroptosis. Black arrows indicate induce; inhibitory arrows indicate prevent
Paper: Quercetin and Ferroptosis. Alfredo Cruz-Gregorio, et al. Life (Basel). 2023 Aug;13(8). PMC10455543, F4
Pathway figure: Quercetin avoids ferroptosis in bone marrow-derived mesenchymal stem cells (BMSCs) and type 2 diabetes mellitus
